Class: catalytic receptor

Ligands:
- peptide ligand 2 [PMID: 19055415] (binding; pIC50 7.2; human; PMID 19055415)

Target: integrin, alpha 3 subunit (antigen CD49C, alpha 3 subunit of VLA-3 receptor)
Family: Integrins
Genes: human ITGA3; mouse Itga3; rat Itga3